Curated chemical-gene interactions, Comparative Toxicogenomics Database
Organism: Macaca fascicularis

Effects on cell and tissue processes:
- the compound affects regulation of heart rate, in Cardiovascular System (PMID 38692910)

Compound: Atenolol (MeSH D001262)
